Organism: Chlorobaculum tepidum (strain ATCC 49652 / DSM 12025 / NBRC 103806 / TLS) (Chlorobium tepidum)

Member: D-alanine--D-alanine ligase, gene ddl (CT1345), UniProt Q8KCR8, EC 6.3.2.4
  2 D-alanine + ATP = D-alanyl-D-alanine + ADP + phosphate + H(+) [RHEA:11224]
  Cofactors: Mg(2+), Mn(2+)
  Location: Cytoplasm
  Evidence for the pathway: by sequence model
Member: Phospho-N-acetylmuramoyl-pentapeptide-transferase, gene mraY (CT0037), UniProt Q8KGD1, EC 2.7.8.13
  UDP-N-acetyl-alpha-D-muramoyl-L-alanyl-gamma-D-glutamyl-meso-2,6-diaminopimeloyl-D-alanyl-D-alanine + di-trans,octa-cis-undecaprenyl phosphate = di-trans,octa-cis-undecaprenyl diphospho-N-acetyl-alpha-D-muramoyl-L-alanyl-D-glutamyl-meso-2,6-diaminopimeloyl-D-alanyl-D-alanine + UMP [RHEA:28386]
  Cofactors: Mg(2+)
  Location: Cell inner membrane; Multi-pass membrane protein
  Function: Catalyzes the initial step of the lipid cycle reactions in the biosynthesis of the cell wall peptidoglycan: transfers peptidoglycan precursor phospho-MurNAc-pentapeptide from UDP-MurNAc-pentapeptide onto the lipid carrier undecaprenyl phosphate, yielding undecaprenyl-pyrophosphoryl-MurNAc-pentapeptide, known as lipid I.
  Evidence for the pathway: by sequence model
Member: UDP-N-acetylglucosamine 1-carboxyvinyltransferase, gene murA (CT0555), UniProt Q8KEX7, EC 2.5.1.7
  phosphoenolpyruvate + UDP-N-acetyl-alpha-D-glucosamine = UDP-N-acetyl-3-O-(1-carboxyvinyl)-alpha-D-glucosamine + phosphate [RHEA:18681]
  Location: Cytoplasm
  Evidence for the pathway: by sequence model
Member: UDP-N-acetylmuramate--L-alanine ligase, gene murC (CT0033), UniProt Q8KGD5, EC 6.3.2.8
  UDP-N-acetyl-alpha-D-muramate + L-alanine + ATP = UDP-N-acetyl-alpha-D-muramoyl-L-alanine + ADP + phosphate + H(+) [RHEA:23372]
  Location: Cytoplasm
  Function: Cell wall formation.
  Evidence for the pathway: by sequence model
Member: UDP-N-acetylmuramoylalanine--D-glutamate ligase, gene murD (CT0036), UniProt Q8KGD2, EC 6.3.2.9
  UDP-N-acetyl-alpha-D-muramoyl-L-alanine + D-glutamate + ATP = UDP-N-acetyl-alpha-D-muramoyl-L-alanyl-D-glutamate + ADP + phosphate + H(+) [RHEA:16429]
  Location: Cytoplasm
  Evidence for the pathway: by sequence model
Member: UDP-N-acetylmuramoyl-L-alanyl-D-glutamate--2,6-diaminopimelate ligase, gene murE (CT0039), UniProt Q8KGC9, EC 6.3.2.13
  UDP-N-acetyl-alpha-D-muramoyl-L-alanyl-D-glutamate + meso-2,6-diaminopimelate + ATP = UDP-N-acetyl-alpha-D-muramoyl-L-alanyl-gamma-D-glutamyl-meso-2,6-diaminopimelate + ADP + phosphate + H(+) [RHEA:23676]
  Cofactors: Mg(2+)
  Location: Cytoplasm
  Evidence for the pathway: by sequence model
Member: UDP-N-acetylglucosamine--N-acetylmuramyl-(pentapeptide) pyrophosphoryl-undecaprenol N-acetylglucosamine transferase, gene murG (CT0034), UniProt Q8KGD4, EC 2.4.1.227
  di-trans,octa-cis-undecaprenyl diphospho-N-acetyl-alpha-D-muramoyl-L-alanyl-D-glutamyl-meso-2,6-diaminopimeloyl-D-alanyl-D-alanine + UDP-N-acetyl-alpha-D-glucosamine = di-trans,octa-cis-undecaprenyl diphospho-[N-acetyl-alpha-D-glucosaminyl-(1->4)]-N-acetyl-alpha-D-muramoyl-L-alanyl-D-glutamyl-meso-2,6-diaminopimeloyl-D-alanyl-D-alanine + UDP + H(+) [RHEA:31227]
  Location: Cell inner membrane; Peripheral membrane protein; Cytoplasmic side
  Function: Cell wall formation. Catalyzes the transfer of a GlcNAc subunit on undecaprenyl-pyrophosphoryl-MurNAc-pentapeptide (lipid intermediate I) to form undecaprenyl-pyrophosphoryl-MurNAc-(pentapeptide)GlcNAc (lipid intermediate II).
  Evidence for the pathway: by sequence model
Member: Glutamate racemase, gene murI (CT0284), UniProt Q8KFN8, EC 5.1.1.3
  L-glutamate = D-glutamate [RHEA:12813]
  Evidence for the pathway: by sequence model

Pathway: peptidoglycan biosynthesis (cell wall biogenesis) in Chlorobaculum tepidum (strain ATCC 49652 / DSM 12025 / NBRC 103806 / TLS) (Chlorobium tepidum).
